MNXR100929: K+-Cl- cotransporter (NH4+)

Reaction: NH4(+) [side 1] + chloride [side 1] = NH4(+) [side 2] + chloride [side 2]
Mass and charge balanced. Transport between compartments.
Compounds:
- NH4(+) (MNXM729302; chebi:28938), H4N, charge 1, SMILES [H][N+]([H])([H])[H]
- chloride (MNXM735978; chebi:17996), Cl, charge -1, SMILES [Cl-]

The same reaction in each source database:
- BiGG KCC2t (K+-Cl- cotransporter (NH4+)): Chloride [cytosol] + Ammonium [cytosol] = Chloride [extracellular] + Ammonium [extracellular]
- VMH KCC2t: Ammonium [extracellular] + Chloride [extracellular] => Ammonium [cytosol] + Chloride [cytosol]
